Gene cluster studied by experiment.
Organism: Xanthomonas campestris pv. campestris
Genome: AE008922.1, 3996974-4004221
Loci: XCC3356-XCC3359
Evidence: enzyme activity assay
PMID: 17311090

Genes in order:

XCC3356 (cebR), 1-1032 (+): transcription factor, LacI,DBD-SUPERFAMILY + 0036955
XCC3357 (suc1), 1260-2579 (-): transporter, TC 2.A.2.6.3
XCC3358 (fyuA), 2827-5301 (+): TonB-dependent receptor
XCC3359, 5335-7248 (+): CAZyme, GH13_4

Name of this entry: starch degradation locus of Xanthomonas campestris pv. campestris (PUL0362).